Regulog: VanR - Comamonadaceae
Species: Comamonadaceae
Database: RegPrecise 3
Biological process: Vanillate utilization
Effector: Vanillate
Regulator family: GntR/Others
Regulator type: Transcription factor
Regulation mode: repressor
Genomes: Polaromonas sp. JS666 (8 genes); Polaromonas naphthalenivorans CJ2 (8 genes); Verminephrobacter eiseniae EF01-2 (1 genes); Delftia acidovorans SPH-1 (2 genes); Comamonas testosteroni KF-1 (6 genes); Variovorax paradoxus S110 (2 genes)
Most common sites: TGTATACA, TGAATACA, TGTGTACA, TGTATCCA, TGTTTACA

Regulated gene orthologs, most conserved first:
- vanA (Vanillate O-demethylase oxygenase subunit (EC 1.14.13.82)): 5 of 6 genomes (Bpro_3387, Pnap_2725, Veis_1485, Daci_1352, CtesDRAFT_3109)
- vanR (Transcriptional regulator for vanillate metabolism, GntR family): 5 of 6 genomes (Bpro_3386, Pnap_2731, Daci_1351, CtesDRAFT_3110, Vapar_1746)
- Pnap_2730 (ABC transporter substrate-binding protein): 3 of 6 genomes (Bpro_3384, Pnap_2730, Vapar_1747)
- CtesDRAFT_4799 (ABC transporter permease protein): 3 of 6 genomes (Bpro_3383, Pnap_2729, CtesDRAFT_4799)
- CtesDRAFT_4800 (ABC transporter permease protein): 3 of 6 genomes (Bpro_3382, Pnap_2728, CtesDRAFT_4800)
- CtesDRAFT_4801 (ABC transporter ATP-binding protein): 3 of 6 genomes (Bpro_3381, Pnap_2727, CtesDRAFT_4801)
- CtesDRAFT_4802 (ABC transporter ATP-binding protein): 3 of 6 genomes (Bpro_3380, Pnap_2726, CtesDRAFT_4802)
- vanB (Vanillate O-demethylase oxidoreductase (EC 1.14.13.-)): 2 of 6 genomes (Bpro_3385, Pnap_2724)
